Reaction: S-adenosyl-L-homocysteine + H(+) + secologanin = S-adenosyl-L-methionine + Secologanate
Mass and charge balanced.

The same reaction in each source database:
- KEGG: S-Adenosyl-L-methionine + Secologanate <=> S-Adenosyl-L-homocysteine + Secologanin
- MetaCyc: S-adenosyl-L-methionine + secologanate => S-adenosyl-L-homocysteine + secologanin
- ModelSEED: S-Adenosyl-L-methionine + Secologanate = S-Adenosyl-homocysteine + Secologanin

Names: S-adenosyl-L-methionine:secologanate 11-O-methyltransferase; R05834; loganate O-methyltransferase
EC numbers: 2.1.1.50 (loganate O-methyltransferase)
Source identifiers: KEGG R05834, MetaCyc RXN-4523, ModelSEED rxn04067
MetaNetX MNXR109871
